ERO1-like protein alpha
KEGG ortholog K10950
Symbol: ERO1L
EC: 1.8.4.-

Pathways
  Protein processing in endoplasmic reticulum (map04141)
  Vibrio cholerae infection (map05110)
  Lipid and atherosclerosis (map05417)

Genes in model organisms
  Homo sapiens (human): ERO1A
  Mus musculus (house mouse): Ero1a
  Drosophila melanogaster (fruit fly): Ero1L
  Caenorhabditis elegans (nematode): ero-1
  Arabidopsis thaliana (thale cress): ERO1, ERO2
  Rattus norvegicus (rat): Ero1a
  Danio rerio (zebrafish): ero1a
  Oryza sativa japonica (Japanese rice): 4334011

References
  Sevier CS and Kaiser CA. Ero1 and redox homeostasis in the endoplasmic reticulum. Biochim Biophys Acta 1783:549-56 (2008) PMID:18191641
  Cabibbo A et al. ERO1-L, a human protein that favors disulfide bond formation in the endoplasmic reticulum. J Biol Chem 275:4827-33 (2000) PMID:10671517
